Escherichia_coli_MG1655_HMOs (BioModels MODEL2405300001): Folate biosynthesis
Organism: Escherichia coli
9 reactions and 14 genes.
The model assigns no subsystems; reactions are grouped by the KEGG pathway of their KEGG reaction, so a group may be only a fragment of its pathway.

1. 4-amino-4-deoxychorismate synthase, EC 2.6.1.85
   Chorismate + L-Glutamine => 4-amino-4-deoxychorismate + L-Glutamate  (cytosol)
   Genes: NP_416326.1 and NP_417819.1

2. 4-aminobenzoate synthase, EC 4.1.3.38
   4-amino-4-deoxychorismate => 4-Aminobenzoate + H+ + Pyruvate  (cytosol)
   Genes: NP_415614.1 or NP_418463.4

3. Dihydropteroate synthase, EC 2.5.1.15
   4-Aminobenzoate + 6-hydroxymethyl-dihydropterin pyrophosphate => Dihydropteroate + Diphosphate  (cytosol)
   Genes: NP_417644.4

4. Dihydrofolate synthase, EC 6.3.2.12, 6.3.2.17
   ATP + Dihydropteroate + L-Glutamate => ADP + 7,8-Dihydrofolate + H+ + Phosphate  (cytosol)
   Genes: NP_416818.1

5. Dihydrofolate reductase, EC 1.5.1.3
   7,8-Dihydrofolate + H+ + NADPH <=> NADP+ + 5,6,7,8-Tetrahydrofolate  (cytosol)
   Genes: NP_414590.1 or NP_416123.1

6. Dihydroneopterin triphosphate pyrophosphatase, EC 3.6.1.67
   2-Amino-4-hydroxy-6-(erythro-1,2,3-trihydroxypropyl)dihydropteridine triphosphate + H2O => Dihydroneopterin monophosphate + H+ + Diphosphate  (cytosol)
   Genes: NP_414641.1 or NP_416379.1 or NP_417307.1 or YP_026263.3

7. Dihydroneopterin monophosphate dephosphorylase, EC 3.6.1.-
   Dihydroneopterin monophosphate + H2O => Dihydroneopterin + Phosphate  (cytosol)
   Genes: NP_417307.1 or YP_026263.3

8. Dihydroneopterin aldolase reversible, EC 4.1.2.25
   Dihydroneopterin <=> 6-hydroxymethyl dihydropterin + Glycolaldehyde  (cytosol)
   Genes: NP_417530.2

9. 6-hydroxymethyl-dihydropterin pyrophosphokinase, EC 2.7.6.3
   6-hydroxymethyl dihydropterin + ATP => 6-hydroxymethyl-dihydropterin pyrophosphate + AMP + H+  (cytosol)
   Genes: NP_414684.1

Genes: NP_415614.1, NP_418463.4, NP_416326.1, NP_417819.1, NP_414590.1, NP_416123.1, NP_416818.1, NP_417530.2, NP_417644.4, NP_417307.1, YP_026263.3, NP_414641.1, NP_416379.1, NP_414684.1